# The Novel Acetylcholine Receptor Chaperone (NACHO) Family (TC 8.A.179)

Transporter Classification Database family. Class 8: Accessory Factors Involved in Transport; subclass 8.A: Auxiliary transport proteins. 6 transport systems.

8.A.179.1.1  Nicotinic Acetylcholine Receptor Regulator (NACHO; TMEM35A) of 167 aas and 4 TMSs in a 1 + 3 TMS arrangement (Loring 2022). It is a molecular chaperone that mediates the proper assembly and functional expression of nicotinic acetylcholine receptors (nAChRs) throughout the brain (Gu et al. 2016, Rex et al. 2017, Kweon et al. 2020). Inhibition of AMPA receptors (AMPARs, e.g., TC# 1.A.10.1.1) containing transmembrane AMPAR regulatory protein gamma-8 (TC# 8.A.61.1.10) with JNJ-55511118 (TC#8.A.179.1.1; NACHO) shows preclinical efficacy in reducing chronic repetitive alcohol self-administration (Hoffman et al. 2021). See the family description for more details. TMEM35A mediates the transmembrane transport of Epicatechin (EC), and the interaction between TMEM35A and TMPO inhibits the MAPK and NF-kappaB pathways (Ma et al. 2021).
Example: NACHO or TMEM35A of Homo sapiens
Protein: TMEM35A (Q53FP2) - Novel acetylcholine receptor chaperone - Homo sapiens (Human) - 3 TMS - Peroxisome membrane / Multi-pass membrane protein

8.A.179.1.2  Transmembrane protein 35B-like isoform X2 of 139 aas and 4 TMSs in a 1 + 3 TMS arrangement.
Example: TMEM35B-like protein of Scyliorhinus canicula (smaller spotted catshark)
Protein: XP_038657077.1 - transmembrane protein 35B-like isoform X2 - Scyliorhinus canicula - 3 TMS

8.A.179.1.3  Uncharacterized protein of 133 aas and 4 TMSs in a 1 + 3 TMS arrangement.
Example: UP of Patiria miniata (bat star)
Protein: XP_038078910.1 - uncharacterized protein LOC119746173 - Patiria miniata - 4 TMS

8.A.179.1.4  Uncharacterized protein of 141 aas and 4 TMSs in a 1 + 3 TMS arrangement.
Example: UP of Amphimedon queenslandica
Protein: XP_019858416.1 - PREDICTED: uncharacterized protein LOC109586652 - Amphimedon queenslandica - 4 TMS

8.A.179.1.5  Uncharacterized protein of 149 aas and 4 TMSs in a 1 + 3 TMS arrangement.
Example: UP of Adineta ricciae
Protein: CAF1058474.1 - unnamed protein product - Adineta ricciae - 3 TMS

8.A.179.1.7  Uncharacterized protein of 132 aas and 4 TMSs in a 1 + 3 TMS arrangement.
Example: UP of Diaphorina citri (Asian citrus psyllid)
Protein: XP_026683855.1 - uncharacterized protein LOC103515322 - Diaphorina citri - 2 TMS